Thermodynamics of the reactions of phospho-3-hexuloisomerase (EC 5.3.1.-), NIST TECRDB

D-arabino-3-hexulose 6-phosphate(aq) = D-fructose 6-phosphate(aq)
  Ferenci T.; Strfm T.; Quayle J.R.; Biochem. J.; 144 477 (1974). Method: enzymatic assay and spectrophotometry. Buffer: phosphate (0.050 mol dm-3).
  - K' 188, T 303.15 K, pH 7, rating B